A lipid-related gene of Arabidopsis thaliana (LIPID MAPS Proteome Database).

Similarity: Contains 1 ENTH (epsin N-terminal homology) domain. {ECO:0000255 PROSITE-ProRule:PRU00243}.
Subcellular Location: Membrane, clathrin-coated pit {ECO:0000250}. Golgi apparatus {ECO:0000250}. Cytoplasmic vesicle, clathrin- coated vesicle {ECO:0000250}. Note=Colocalized with clathrin in the Golgi area. {ECO:0000250}.
GO function: phospholipid binding (IEA)
GO process: endocytosis (IEA)
GO component: coated pit (IEA); cytoplasmic vesicle (IEA); Golgi apparatus (IEA)
Domains: AP180 N-terminal homology (ANTH) domain; ENTH_VHS; Epsin-like_N

This is AT2G01920, ENTH/VHS/GAT family protein (Arabidopsis thaliana).